MNXR188458: Methylenetetrahydrofolate dehydrogenase NAD

Reaction: NADH (MNXM10) + (6R)-5,10-methenyltetrahydrofolate (MNXM511) = (6R)-5,10-methylene-5,6,7,8-tetrahydrofolate (MNXM1102150) + NAD(+) (MNXM8)
Mass and charge balanced.
Compounds:
- NADH (MNXM10; chebi:57945), C21H27N7O14P2, charge -2, SMILES NC(=O)C1=CN([C@@H]2O[C@H](COP(=O)([O-])OP(=O)([O-])OC[C@H]3O[C@@H](N4C=NC5=C4N=CN=C5N)[C@H](O)[C@@H]3O)[C@@H](O)[C@H]2O)C=CC1
- (6R)-5,10-methenyltetrahydrofolate (MNXM511; chebi:57455), C20H20N7O6, charge -1, SMILES NC1=NC2=C(C(=O)N1)[N+]1=CN(C3=CC=C(C(=O)N[C@@H](CCC(=O)[O-])C(=O)[O-])C=C3)C[C@H]1CN2
- (6R)-5,10-methylene-5,6,7,8-tetrahydrofolate (MNXM1102150; chebi:15636), C20H21N7O6, charge -2, SMILES NC1=NC2=C(C(=O)N1)N1CN(C3=CC=C(C(=O)N[C@@H](CCC(=O)[O-])C(=O)[O-])C=C3)C[C@H]1CN2
- NAD(+) (MNXM8; chebi:57540), C21H26N7O14P2, charge -1, SMILES NC(=O)C1=CC=C[N+]([C@@H]2O[C@H](COP(=O)([O-])OP(=O)([O-])OC[C@H]3O[C@@H](N4C=NC5=C4N=CN=C5N)[C@H](O)[C@@H]3O)[C@@H](O)[C@H]2O)=C1
EC numbers: 1.5.1.15 (methylenetetrahydrofolate dehydrogenase (NAD(+))); 1.5.1.5 (methylenetetrahydrofolate dehydrogenase (NADP(+)))

The same reaction in each source database:
- BiGG MTHFD2: H+ + 5,10-Methenyltetrahydrofolate + Nicotinamide adenine dinucleotide - reduced = 5,10-Methylenetetrahydrofolate + Nicotinamide adenine dinucleotide
- BiGG MTHFD2i (Methylenetetrahydrofolate dehydrogenase NAD): 5,10-Methenyltetrahydrofolate + Nicotinamide adenine dinucleotide - reduced = 5,10-Methylenetetrahydrofolate + Nicotinamide adenine dinucleotide
- BiGG MTHFD2m (Methylenetetrahydrofolate dehydrogenase (NAD), mitochondrial): 5,10-Methenyltetrahydrofolate + Nicotinamide adenine dinucleotide - reduced = 5,10-Methylenetetrahydrofolate + Nicotinamide adenine dinucleotide
- KEGG R01218 (5,10-methylenetetrahydrofolate:NAD+ oxidoreductase): 5,10-Methylenetetrahydrofolate + NAD+ <=> 5,10-Methenyltetrahydrofolate + NADH
- Rhea 22892: (6R)-5,10-methylene-5,6,7,8-tetrahydrofolate + NAD(+) = (6R)-5,10-methenyltetrahydrofolate + NADH
- SABIO-RK 1450: NAD+ + 5,10-Methylenetetrahydrofolate = NADH + H+ + 5,10-Methenyltetrahydrofolate
- ModelSEED rxn00906 (5,10-methylenetetrahydrofolate:NAD+ oxidoreductase; Methylenetetrahydrofolate dehydrogenase (NAD+); Methylenetetrahydrofolate dehydrogenase [NAD+]; R01218; methylenetetrahydrofolate dehydrogenase (NAD); methylenetetrahydrofolate dehydrogenase (NAD+)): NAD + 5-10-Methylenetetrahydrofolate = NADH + 5-10-Methenyltetrahydrofolate
- ModelSEED rxn31886 (Methylenetetrahydrofolate dehydrogenase (NAD+); 5,10-methylenetetrahydrofolate:NAD+ oxidoreductase; Methylenetetrahydrofolate dehydrogenase [NAD+]; methylenetetrahydrofolate dehydrogenase (NAD); methylenetetrahydrofolate dehydrogenase (NAD+); rxn19_m): NAD + 5-10-Methylenetetrahydrofolate = NADH + 5-10-Methenyltetrahydrofolate
- VMH MTHFD2: Nicotinamide adenine dinucleotide + 5,10-Methylenetetrahydrofolate => Nicotinamide adenine dinucleotide - reduced + 5,10-Methenyltetrahydrofolate
- VMH MTHFD2m: Nicotinamide adenine dinucleotide + 5,10-Methylenetetrahydrofolate => Nicotinamide adenine dinucleotide - reduced + 5,10-Methenyltetrahydrofolate
